# F-type H+-transporting ATPase subunit g
KEGG ortholog K02140
Symbol: ATPeFG, ATP5L, ATP20

## Pathways
- Oxidative phosphorylation (map00190)
- Metabolic pathways (map01100)
- Thermogenesis (map04714)

## Modules
- F-type ATPase, eukaryotes (M00158)

## Genes in model organisms
- Homo sapiens (human): ATP5MG, ATP5MGL
- Mus musculus (house mouse): Atp5mg
- Drosophila melanogaster (fruit fly): ATPsynG, ATPsynGL
- Caenorhabditis elegans (nematode): asg-2, asg-1
- Saccharomyces cerevisiae (budding yeast): ATP20
- Arabidopsis thaliana (thale cress): AT2G19680, AT4G26210, AT4G29480
- Rattus norvegicus (rat): 120094169, 120095262, 120097069, Atp5mg, Atp5mgl3, Atp5mgl4
- Danio rerio (zebrafish): atp5mg
- Oryza sativa japonica (Japanese rice): 107276756, 4324593, 4339428

## Cross-references
- TC: 3.A.2.1

## References
- Meyer B et al. Identification of two proteins associated with mammalian ATP synthase. Mol Cell Proteomics 6:1690-9 (2007) doi:10.1074/mcp.M700097-MCP200
